dephospho-CoA kinase
EC 2.7.1.24
Class: Transferases > Transferring phosphorus-containing groups > Phosphotransferases with an alcohol group as acceptor
Systematic name: ATP:3'-dephospho-CoA 3'-phosphotransferase
Also called: dephosphocoenzyme A kinase (phosphorylating); 3'-dephospho-CoA kinase; dephosphocoenzyme A kinase; ATP:dephospho-CoA 3'-phosphotransferase

## Reaction
- ATP + 3'-dephospho-CoA = ADP + CoA

## Reactions in KEGG
- ATP + Dephospho-CoA <=> ADP + CoA (R00130)

## Substrates
- ATP; 3'-dephospho-CoA

## Products
- ADP; CoA

## Pathways
- Pantothenate and CoA biosynthesis (map00770)

## Orthologs
- dephospho-CoA kinase (coaE, K00859): budding yeast CAB5; Arabidopsis ATCOAE; E. coli coaE
- phosphopantetheine adenylyltransferase / dephospho-CoA kinase (COASY, K02318): human COASY

## History
- EC 2.7.1.24 created 1961
